# Ganglioside GQ1b(d20:0)

SwissLipids class SLM:000758573.
Synonyms: N-acetyl-alpha-neuraminosyl-(2->8)-N-acetyl-alpha-neuraminosyl-(2->3)-beta-D-galactosyl-(1->3)-N-acetyl-beta-D-galactosaminyl-(1->4)-[N-acetyl-alpha-neuraminosyl-(2->8)-N-acetyl-alpha-neuraminosyl-(2->3)]-beta-D-galactosyl-(1->4)-beta-D-glucosyl-(1<->1')-ceramide(d20:0)(5-)
Parent class: Ganglioside GQ1b
Formula: C91H149N6O55R
SMILES: [C@@]1(O[C@H]2[C@H]([C@H](O[C@H]([C@@H]2O)O[C@@H]3[C@H](O[C@@H](OC[C@@H]([C@@H](CCCCCCCCCCCCCCCCC)O)NC(=O)*)[C@@H]([C@H]3O)O)CO)CO)O[C@H]4[C@@H]([C@H]([C@@H](O)[C@H](O4)CO)O[C@H]5[C@@H]([C@@H](O[C@]6(O[C@]([C@@H]([C@H](C6)O)NC(C)=O)([C@@H]([C@H](O[C@]7(O[C@]([C@@H]([C@H](C7)O)NC(C)=O)([C@@H]([C@@H](CO)O)O)[H])C(=O)[O-])CO)O)[H])C([O-])=O)[C@H]([C@H](O5)CO)O)O)NC(C)=O)(O[C@]([C@H](NC(=O)C)[C@H](C1)O)([C@@H]([C@H](O[C@]8(O[C@]([C@@H]([C@H](C8)O)NC(C)=O)([C@@H]([C@@H](CO)O)O)[H])C([O-])=O)CO)O)[H])C([O-])=O
ChEBI: CHEBI:141709
Lipid structures in the class: 85